gga-miR-16-5p
Gallus gallus, miRTarBase

Content: experimentally tested microRNA to target interactions; genes are those of the organism named

Repressed targets with strong evidence (2):
- BCL2 (BCL2 apoptosis regulator): Luciferase reporter assay, Microarray, qRT-PCR, Western blot; PMID 28258011
- FOXO1 (forkhead box O1): Luciferase reporter assay, Microarray, qRT-PCR, Western blot; PMID 28258011
